NMRK2 (Homo sapiens): relations recorded in HumanCyc
The pairs below are inferred automatically from reactions and complexes. Any citations are for those, not for the pair itself.

NMRK2 catalyses a step that follows the step catalysed by NQO2 [PMID 15137942].